Organism: Homo sapiens
Source: PanglaoDB, cell type

Members (48):
- ANXA8, AQP3, CALML5, CCL2, CD24, CXCL1, DMKN, DSC3, ENTPD2, FGF5, FLG, FST, GJB3, ICAM1, IL13RA1, IRF3, IVL, KPRP, KRT1, KRT10, KRT14, KRT15, KRT16, KRT17, KRT36, KRT5, KRT84, LAMA5, LAMC2, LCN2, LGALS7B, NGFR, PI3, PKP1, PKP3, PLEC, REL, RIPK4, S100A14, SBSN, SFN, SGPP1, SIRT7, SPRR1A, SPRR1B, TFAP2A, TGM1, TRIM29

Category: Keratinocytes